Drug: Dihydroergotamine tartrate
KEGG drug D07838
Also called: Divegal (TN)

Properties
- Formula: (C33H37N5O5)2. C4H6O6
- Exact mass: 1316.5754
- Mol weight: 1317.44

Efficacy
- Antimigraine, Vasoconstrictor, Serotonin receptor agonist

Targets
- HTR1B
- HTR1D

Pathways of the targets
- Neuroactive ligand-receptor interaction (hsa04080)
- Serotonergic synapse (hsa04726)

Metabolism
- Enzyme: CYP3A4

Class
- Neuropsychiatric agent
- DG01472  Dopamine agonist
- DG01468  Dopamine D2-receptor agonist
- DG01964  Ergot alkaloid
- DG01982  Antimigraine, ergot alkaloid
- Analgesic
- DG01518  5-HT1B/1D-receptor agonist
- Metabolizing enzyme substrate
- DG01633  CYP3A/CYP3A4 substrate
- DG02913  CYP3A4 substrate

Classification
- Anatomical Therapeutic Chemical (ATC) classification > N NERVOUS SYSTEM > N02 ANALGESICS > N02C ANTIMIGRAINE PREPARATIONS > N02CA Ergot alkaloids > N02CA01 Dihydroergotamine
- Drug groups > Neuropsychiatric agent > DG01472  Dopamine agonist > DG01468  Dopamine D2-receptor agonist > DG00833  Dihydroergotamine
- Drug groups > Neuropsychiatric agent > DG01964  Ergot alkaloid > DG01982  Antimigraine, ergot alkaloid > DG00833  Dihydroergotamine
- Drug groups > Analgesic > DG01518  5-HT1B/1D-receptor agonist > DG00833  Dihydroergotamine
- Drug groups > Metabolizing enzyme substrate > DG01633  CYP3A/CYP3A4 substrate > DG02913  CYP3A4 substrate > DG00833  Dihydroergotamine
- Target-based classification of drugs > G Protein-coupled receptors > Rhodopsin family > Serotonin > HTR1B
- Target-based classification of drugs > G Protein-coupled receptors > Rhodopsin family > Serotonin > HTR1D
- Drug metabolizing enzymes and transporters [br08309.html] > Drug metabolizing enzymes

Comment
- Ergot alkaloid
- ATC code: N02CA01
- Chemical structure group: DG00833
- Product (DG00833): D02211<US>

Cross-references
- CAS: 5989-77-5
- PubChem: 96024535
- ChEBI: 59757
- LigandBox: D07838
- J-GLOBAL: J231.221B
